MNXR199592: reaction in the MetaNetX namespace

Reaction: 2 a holo-[valyl-carrier protein] (MNXM1562917) + (D-Hiv-D-Val-L-Lac-L-Val)3-[thioesterase domain] (MNXM1563162) = 2 D-Hiv-D-Val-L-Lac-L-Val-[valyl-carrier protein] (MNXM1563142) + D-Hiv-D-Val-L-Lac-L-Val-[thioesterase domain] (MNXM1563163)
Mass and charge balanced.
Compounds:
- a holo-[valyl-carrier protein] (MNXM1562917; metacycM:Holo-Valyl-Carrier-Proteins), C14H25N3O8PS*2, charge -1, SMILES [*]N[C@@H](COP(=O)([O-])OCC(C)(C)[C@@H](O)C(=O)NCCC(=O)NCCS)C([*])=O
- (D-Hiv-D-Val-L-Lac-L-Val)3-[thioesterase domain] (MNXM1563162; metacycM:Valinomycin-Dodecadepsipeptide-TE-Domain), C57H95N7O20*2, charge 0, SMILES [*]N[C@@H](COC(=O)[C@@H](NC(=O)[C@H](C)OC(=O)[C@H](NC(=O)[C@H](OC(=O)[C@@H](NC(=O)[C@H](C)OC(=O)[C@H](NC(=O)[C@H](OC(=O)[C@@H](NC(=O)[C@H](C)OC(=O)[C@H](NC(=O)[C@H](O)C(C)C)C(C)C)C(C)C)C(C)C)C(C)C)C(C)C)C(C)C)C(C)C)C(C)C)C([*])=O
- D-Hiv-D-Val-L-Lac-L-Val-[valyl-carrier protein] (MNXM1563142; metacycM:Tetradepsipeptide-Valyl-Carrier-Proteins), C32H55N5O14PS*2, charge -1, SMILES [*]N[C@@H](COP(=O)([O-])OCC(C)(C)[C@@H](O)C(=O)NCCC(=O)NCCSC(=O)[C@@H](NC(=O)[C@H](C)OC(=O)[C@H](NC(=O)[C@H](O)C(C)C)C(C)C)C(C)C)C([*])=O
- D-Hiv-D-Val-L-Lac-L-Val-[thioesterase domain] (MNXM1563163; metacycM:Valinomycin-Tetradepsipeptide-TE-Domain), C21H35N3O8*2, charge 0, SMILES [*]N[C@@H](COC(=O)[C@@H](NC(=O)[C@H](C)OC(=O)[C@H](NC(=O)[C@H](O)C(C)C)C(C)C)C(C)C)C([*])=O

The same reaction in each source database:
- MetaCyc RXN-22856: 2 D-Hiv-D-Val-L-Lac-L-Val-[valyl-carrier protein] + D-Hiv-D-Val-L-Lac-L-Val-[thioesterase domain] => (D-Hiv-D-Val-L-Lac-L-Val)3-[thioesterase domain] + 2 a holo-[valyl-carrier protein]
